Pathway figure: Yeast Saccharomyces cerevisiae: A Versatile Model System for the Identification and Characterization of Bacterial Virulence Proteins
Paper: The Yeast Saccharomyces cerevisiae: A Versatile Model System for the Identification and Characterization of Bacterial Virulence Proteins. Keri A. Siggers, et al. Cell Host Microbe. ;4(1):8-15. PMC3430985, Figure 1
Text mining of the figure suggests these Homo sapiens genes: SLC2A4RG, MAPK3, RHOD, RASA1, MAPK9, MAPK8, MAP2K6, MAPK10, MAPK11, MAP2K5, MAPK12, MAPK13, MAP2K7, MAP2K4, MAPK14, MAP2K3, MAPK1

Caption: The intersection of a MAPK signaling pathway and Rho-GTPase cycling is illustrated along with the effector proteins from bacteria that target these pathways. Effector proteins with functions that mimic a mammalian protein are displayed in blue, while those that modify and deactivate mammalian proteins are displayed in red.
